Pathway figure: Schematics show the mechanism of initiation and maintenance of immune signaling in cells defective for DNA sensing, repairing and signaling factors (DDR)
Paper: Mechanistic link between DNA damage sensing, repairing and signaling factors and immune signaling. Shibani Mukherjee, et al. Adv Protein Chem Struct Biol. ;115:297-324. PMC7043287, F2
Automatic matches of the figure's words to Homo sapiens gene names (unchecked): DDR1, DDR2, IRF3, TBK1

Caption: Schematics show the mechanism of initiation and maintenance of immune signaling in cells defective for DNA sensing, repairing and signaling factors (DDR). Excessive processing of newly replicated genome by nucleases, normal DNA replication and DNA repair or defective G2/M checkpoint followed by cytokinesis in cells defective in DDR factor result in the accumulation of self-DNA in the cytosol, fragmented DNA in the nucleus transported to cytosol and accumulation of chromatin fragments in the cytosol, respectively. Subsequently, cytosolic DNA sensing cGAS-STING-TBK1-IRF3 pathway initiates expression of immune genes, culminating in the establishment of aging, immune disorder or cancer.
